S100A11P1 (Homo sapiens): relations recorded in Comparative Toxicogenomics Database

S100A11P1 is affected by mercury dibromide [PMID 26272509]; methylmercury chloride [PMID 28001369]; panobinostat [PMID 26272509]; phenylmercury acetate [PMID 26272509]; trichostatin A [PMID 26272509]; valproic acid [PMID 19101580, 26272509, 28001369]; vorinostat [PMID 26272509].